PSMB8 (proteasome (prosome, macropain) subunit, beta type, 8 (large multifunctional peptidase 7))
Signalling relations curated in SPIKE. Organism: Homo sapiens.

Interacts with: LSM1 (Y2H) [PMID 15231747, 17145710]; PSMA2 (Y2H) [PMID 17145710]; PSMB9 (Y2H) [PMID 17145710]; ACTN2 (IP) [PMID 16713569]; PSMB1 (Y2H) [PMID 17145710]; TAP2 (Y2H) [PMID 17145710]; TAP1 (Y2H) [PMID 17145710]; PSMB7 (Y2H) [PMID 17145710]